lrrn1 (ZFIN:ZDB-GENE-071126-1)
Organism: Danio rerio
Type: Gene Ontology causal activity model

Annotated activities:
- lrrn1 acts causally upstream of or within olfactory placode morphogenesis [PMID 24427155]
- lrrn1 acts causally upstream of or within olfactory nerve formation [PMID 24427155]
- lrrn1 has protein binding [PMID 19765300]